MNXR101016: Lysosomal Acid Phosphorylase (CoA)

Reaction: 3'-dephospho-CoA (MNXM1104543) + phosphate (MNXM9) = CoA (MNXM727276) + H2O (WATER)
Mass and charge balanced.

The same reaction in each source database:
- BiGG LAPCOAe (Lysosomal Acid Phosphorylase (CoA)): Phosphate + Dephospho-CoA = H2O H2O + Coenzyme A
- BiGG LAPCOAl (Lysosomal acid phosphorylase (CoA)): Dephospho-CoA + Phosphate = Coenzyme A + H2O H2O
- VMH LAPCOAe: Water + Coenzyme A => hydrogenphosphate + Dephospho-CoA
- VMH LAPCOAl: Water + Coenzyme A => hydrogenphosphate + Dephospho-CoA
